Anaplerotic Reactions in Escherichia coli O127:H6 str. E2348/69
Subsystem of iE2348C_1286, a genome-scale metabolic model of Escherichia coli O127:H6 str. E2348/69. It holds 8 reactions and 10 genes.

reaction | equation | compartment | EC | gene rule | PMID
Isocitrate lyase | Isocitrate → Glyoxylate + Succinate | cytosol | 4.1.3.1 | E2348C_RS23250 | -
Malate synthase | Acetyl-CoA + Glyoxylate + H2O → CoA + H+ + L-Malate | cytosol | 2.3.3.9 | E2348C_RS23245 or E2348C_RS17475 | -
Malic enzyme (NAD) | L-Malate + NAD+ → CO2 + NADH + Pyruvate | cytosol | 1.1.1.38, 1.1.1.39 | E2348C_RS08625 | -
Malic enzyme (NADP) | L-Malate + NADP+ → CO2 + NADPH + Pyruvate | cytosol | 1.1.1.40 | E2348C_RS14450 | -
Inorganic diphosphatase | H2O + Diphosphate → H+ + 2 Phosphate | cytosol | 3.6.1.1 | E2348C_RS16170 or E2348C_RS24510 or E2348C_RS14610 | -
Inorganic triphosphatase | H2O + Inorganic triphosphate → H+ + Phosphate + Diphosphate | cytosol | 3.6.1.25 | E2348C_RS14610 or E2348C_RS16170 | -
Phosphoenolpyruvate carboxylase | CO2 + H2O + Phosphoenolpyruvate → H+ + Oxaloacetate + Phosphate | cytosol | 4.1.1.31 | E2348C_RS22925 | -
Phosphoenolpyruvate carboxykinase | ATP + Oxaloacetate → ADP + CO2 + Phosphoenolpyruvate | cytosol | 4.1.1.49 | E2348C_RS19575 | -

Genes: E2348C_RS23250, E2348C_RS23245, E2348C_RS17475, E2348C_RS08625, E2348C_RS14450, E2348C_RS16170, E2348C_RS24510, E2348C_RS14610, E2348C_RS22925, E2348C_RS19575